Organism: Homo sapiens

Regulation collected from pathway and interaction resources:
1. ADAM10 (Disintegrin and metalloproteinase domain-containing protein 10) acts on [this gene product] [CellTalkDB, Cellinker; PMID 23035126]

Intercellular roles and location: adhesion, cell adhesion, cell surface, extracellular, intracellular, plasma membrane, plasma membrane transmembrane, receptor, transmembrane

Target: TSPAN17
Identifier: Q96FV3
Protein name: Tetraspanin-17